L-leucyl-demethyl-blasticidin S (cpd32195) in ModelSEED biochemistry

formula C22H36N9O6, charge 1, mass 522.583; SMILES CC(C)C[C@H]([NH3+])C(=O)N[C@@H](CCNC(N)=[NH2+])CC(=O)N[C@H]1C=C[C@H](n2ccc(N)nc2=O)O[C@@H]1C(=O)[O-]; InChIKey RSZJHALJPKKPAQ-PUMWCKSCSA-O

MetaCyc CPD-17169

Formed in:
- ATP + L-Leucine + demethylblasticidin S <=> ADP + Phosphate + H+ + L-leucyl-demethyl-blasticidin S (rxn40928)
Consumed in:
- S-Adenosyl-L-methionine + L-leucyl-demethyl-blasticidin S <=> S-Adenosyl-homocysteine + H+ + L-leucyl-blasticidin S (rxn47331)